# KIAA1755
Organism: Homo sapiens
Identifier: Q5JYT7
Protein name: Uncharacterized protein KIAA1755

Regulation collected from pathway and interaction resources:
AR (Androgen receptor) regulates transcription of KIAA1755 [HTRIdb; PMID 20610535]

Intercellular roles and location: intracellular